Relations of Homo sapiens ARHGEF9 in Comparative Toxicogenomics Database, through Pathway Commons
This database curates links between chemicals and genes. Its gene-to-gene pairs are inferred by rule, often only because both genes are linked to the same chemical, so the cited papers may not show a direct effect.

ARHGEF9 has its expression controlled by INS [PMID 28628672]; NOG [PMID 27188386].
ARHGEF9 is affected by 3-isobutyl-1-methyl-7H-xanthine [PMID 28628672]; CGP 52608 [PMID 28238834]; N(alpha)-methyl-L-tryptophan [PMID 31054353]; Zinc deficiency [PMID 16979875]; acrolein [PMID 32699268]; aflatoxin B1 [PMID 20106945, 27153756]; all-trans-retinoic acid [PMID 21934132]; alpha-pinene [PMID 32699268]; amiodarone [PMID 19774075]; benzo[a]pyrene [PMID 20064835, 21871943, 27901495]; bisphenol A [PMID 28628672, 31601247, 36232920]; butanal [PMID 26079696]; cadmium atom [PMID 35301059]; cyclosporin A [PMID 20106945]; dexamethasone [PMID 28628672]; dorsomorphin [PMID 27188386]; doxorubicin [PMID 29803840]; fulvestrant [PMID 31601247]; indometacin [PMID 28628672]; mercury dibromide [PMID 26272509, 27188386]; methylmercury chloride [PMID 28001369]; ozone [PMID 32699268]; p-chloromercuribenzoic acid [PMID 26272509, 27188386]; pentanal [PMID 26079696]; perfluorohexanesulfonic acid [PMID 25812627].
ARHGEF9 is affected by perfluorononanoic acid [PMID 25812627]; perfluorooctane-1-sulfonic acid [PMID 25812627]; perfluorooctanoic acid [PMID 25812627]; phenylmercury acetate [PMID 26272509, 27188386]; phorbol 13-acetate 12-myristate [PMID 16979875]; potassium chromate [PMID 22714537]; silicon dioxide [PMID 25351596]; sodium arsenite [PMID 34032870]; sulforaphane [PMID 31838189]; valproic acid [PMID 23179753, 24935251, 28001369]; volatile organic compound [PMID 32699268].
ARHGEF9 is in a complex with RORA.